Category: Type III RTKs: PDGFR, CSFR, Kit, FLT3 receptor family
Organism: Homo sapiens
Source: scConnect, family

Members (5):
- CSF1R, FLT3, KIT, PDGFRA, PDGFRB